Compound: Maclurin
KEGG compound C09951

Properties:
- Formula: C13H10O6
- Exact mass: 262.0477
- Mol weight: 262.21

Cross-references:
- CAS: 519-34-6
- PubChem: 12137
- KNApSAcK: C00003003
- NIKKAJI: J182.278K
